Organism: Homo sapiens

Regulation collected from pathway and interaction resources:
ESR1 (Estrogen receptor) activates [this gene product] [SPIKE, Wang; PMID 6593703]
FOXA2 (Hepatocyte nuclear factor 3-beta) acts on [this gene product] [SPIKE; PMID 10073575]
Signalling regulators without a cited paper, each activates [this gene product]: CALCOCO1, DDX17, FOXA1, GATA6, MEN1, NCOA2, NCOA3, NCOA7, NFKB1, PCNA, PDIA2, RELA [Wang]
Signalling regulators without a cited paper, each inhibits [this gene product]: MPG, NCOA1 [Wang]
ESR1 (Estrogen receptor) induces transcription of [this gene product] [DoRothEA-A, ExTRI, HTRI, HTRIdb, IntAct, KEGG, NTNU.Curated, PAZAR, RegNetwork, SIGNOR, TRED, TRRUST, DoRothEA confidence A; PMID 10037443, 11517191, 15541729, 16087863, 16219765, 16651411, 17317669, 17938209, 18322535, 18414489, 18543253, 19462000, 19858291, 19933843, 19935720, 20422012, 21984905, 22093877, 22382029, 22543272, 23874775]
FOSB+JUN complex induces transcription of [this gene product] [ExTRI, NTNU.Curated, TRRUST; PMID 12021387, 16452188, 16651411, 17317669]
FOSB+JUNB complex induces transcription of [this gene product] [ExTRI, NTNU.Curated, TRRUST; PMID 12021387, 16452188, 16651411, 17317669]
FOSB+JUND complex induces transcription of [this gene product] [ExTRI, NTNU.Curated, TRRUST; PMID 12021387, 16452188, 16651411, 17317669]
FOSL1+JUN complex induces transcription of [this gene product] [ExTRI, NTNU.Curated, TRRUST; PMID 12021387, 16452188, 16651411, 17317669]
FOSL1+JUNB complex induces transcription of [this gene product] [ExTRI, NTNU.Curated, TRRUST; PMID 12021387, 16452188, 16651411, 17317669]
FOSL1+JUND complex induces transcription of [this gene product] [ExTRI, NTNU.Curated, TRRUST; PMID 12021387, 16452188, 16651411, 17317669]
FOSL2+JUN complex induces transcription of [this gene product] [ExTRI, NTNU.Curated, TRRUST; PMID 12021387, 16452188, 16651411, 17317669]
FOSL2+JUNB complex induces transcription of [this gene product] [ExTRI, NTNU.Curated, TRRUST; PMID 12021387, 16452188, 16651411, 17317669]
FOSL2+JUND complex induces transcription of [this gene product] [ExTRI, NTNU.Curated, TRRUST; PMID 12021387, 16452188, 16651411, 17317669]
FOS+JUN complex induces transcription of [this gene product] [ExTRI, NTNU.Curated, TRRUST; PMID 12021387, 16452188, 16651411, 17317669]
FOS+JUNB complex induces transcription of [this gene product] [ExTRI, NTNU.Curated, TRRUST; PMID 12021387, 16452188, 16651411, 17317669]
FOS+JUND complex induces transcription of [this gene product] [ExTRI, NTNU.Curated, TRRUST; PMID 12021387, 16452188, 16651411, 17317669]
JUN complex induces transcription of [this gene product] [ExTRI, NTNU.Curated, TRRUST; PMID 12021387, 16452188, 16651411, 17317669]
JUN (Transcription factor Jun) induces transcription of [this gene product] [ExTRI, IntAct, NTNU.Curated, RegNetwork, TRED, TRRUST, DoRothEA confidence A; PMID 12021387, 16452188, 16651411, 17317669]
JUNB complex induces transcription of [this gene product] [ExTRI, NTNU.Curated, TRRUST; PMID 12021387, 16452188, 16651411, 17317669]
JUNB+JUND complex induces transcription of [this gene product] [ExTRI, NTNU.Curated, TRRUST; PMID 12021387, 16452188, 16651411, 17317669]
JUND complex induces transcription of [this gene product] [ExTRI, NTNU.Curated, TRRUST; PMID 12021387, 16452188, 16651411, 17317669]
JUN+JUNB complex induces transcription of [this gene product] [ExTRI, NTNU.Curated, TRRUST; PMID 12021387, 16452188, 16651411, 17317669]
JUN+JUND complex induces transcription of [this gene product] [ExTRI, NTNU.Curated, TRRUST; PMID 12021387, 16452188, 16651411, 17317669]
ESR2 (Estrogen receptor beta) induces transcription of [this gene product] [JASPAR, KEGG, NTNU.Curated, SIGNOR, TRRUST, DoRothEA confidence A; PMID 10037443, 11517191, 16219765]
SP1 (Transcription factor Sp1) induces transcription of [this gene product] [ENCODE-distal, ExTRI, HTRI, HTRIdb, DoRothEA confidence D; PMID 15541729, 15987735, 18543253]
SP3 (Transcription factor Sp3) induces transcription of [this gene product] [DoRothEA-A, ExTRI, HTRI, HTRIdb, NTNU.Curated, TRRUST, DoRothEA confidence A; PMID 15541729, 15987735, 18543253]
ESRRA (Steroid hormone receptor ERR1) induces transcription of [this gene product] [ExTRI, HTRI, HTRIdb, NTNU.Curated, DoRothEA confidence D; PMID 16024613, 19462000]
FOXA1 (Hepatocyte nuclear factor 3-alpha) induces transcription of [this gene product] [ARACNe-GTEx, DoRothEA-A, ExTRI, GEREDB, NTNU.Curated, PAZAR, TRRUST, DoRothEA confidence A; PMID 10073575, 16087863]
NELFB (Negative elongation factor B) represses transcription of [this gene product] [TRRUST; PMID 16452188, 17043641]
AIP (AH receptor-interacting protein) represses transcription of [this gene product] [SIGNOR, TRRUST; PMID 21984905]
BRCA1 (Breast cancer type 1 susceptibility protein) represses transcription of [this gene product] [SIGNOR, TRRUST; PMID 11244506]
E2F6 (Transcription factor E2F6) induces transcription of [this gene product] [ENCODE-distal, HTRI, HTRIdb, DoRothEA confidence D; PMID 12909625]
FOXA2 (Hepatocyte nuclear factor 3-beta) induces transcription of [this gene product] [ARACNe-GTEx, TRRUST, DoRothEA confidence D; PMID 10073575]
HDAC1 (Histone deacetylase 1) represses transcription of [this gene product] [TRRUST; PMID 19581286]
HMGN1 (Non-histone chromosomal protein HMG-14) regulates transcription of [this gene product] [TRRUST; PMID 17938209]
MBD2 (Methyl-CpG-binding domain protein 2) regulates transcription of [this gene product] [PAZAR; PMID 20300195]
MECP2 (Methyl-CpG-binding protein 2) represses transcription of [this gene product] [SIGNOR, TRRUST, DoRothEA confidence D; PMID 15870696]
MTA1 (Metastasis-associated protein MTA1) induces transcription of [this gene product] [TRRUST; PMID 12431981]
NCOA4 (Nuclear receptor coactivator 4) induces transcription of [this gene product] [TRRUST; PMID 15772083]
NFATC3 (Nuclear factor of activated T-cells, cytoplasmic 3) induces transcription of [this gene product] [SIGNOR, TRRUST, DoRothEA confidence D; PMID 16219765]
NFATC4 (Nuclear factor of activated T-cells, cytoplasmic 4) induces transcription of [this gene product] [NTNU.Curated; PMID 16219765]
NFKB1 complex induces transcription of [this gene product] [ExTRI, TRRUST; PMID 17565651]
NFKB1 (Nuclear factor NF-kappa-B p105 subunit) induces transcription of [this gene product] [TRRUST, DoRothEA confidence D; PMID 17565651]
NFKB1+NFKB2 complex induces transcription of [this gene product] [ExTRI, TRRUST; PMID 17565651]
NFKB1+REL complex induces transcription of [this gene product] [ExTRI, TRRUST; PMID 17565651]
NFKB1+RELA complex induces transcription of [this gene product] [ExTRI, TRRUST; PMID 17565651]
NFKB1+RELB complex induces transcription of [this gene product] [ExTRI, TRRUST; PMID 17565651]
NFKB2 complex induces transcription of [this gene product] [ExTRI, TRRUST; PMID 17565651]
NFKB2+REL complex induces transcription of [this gene product] [ExTRI, TRRUST; PMID 17565651]
NFKB2+RELA complex induces transcription of [this gene product] [ExTRI, TRRUST; PMID 17565651]
NFKB2+RELB complex induces transcription of [this gene product] [ExTRI, TRRUST; PMID 17565651]
REL complex induces transcription of [this gene product] [ExTRI, TRRUST; PMID 17565651]
RELA complex induces transcription of [this gene product] [ExTRI, TRRUST; PMID 17565651]
RELA (Transcription factor p65) induces transcription of [this gene product] [TRRUST, DoRothEA confidence D; PMID 17565651]
RELA+RELB complex induces transcription of [this gene product] [ExTRI, TRRUST; PMID 17565651]
RELB complex induces transcription of [this gene product] [ExTRI, TRRUST; PMID 17565651]
REL+RELA complex induces transcription of [this gene product] [ExTRI, TRRUST; PMID 17565651]
REL+RELB complex induces transcription of [this gene product] [ExTRI, TRRUST; PMID 17565651]
TFAP2C (Transcription factor AP-2 gamma) induces transcription of [this gene product] [GEREDB, IntAct, PAZAR, DoRothEA confidence A; PMID 17875680]
Transcription factors without a cited paper, each induces transcription of [this gene product]: ESR1+NCOA1, ESR1+NCOA2, ESR1+NCOA3, ESR2+NCOA1, ESR2+NCOA2, ESR2+NCOA3 [KEGG-MEDICUS]
Transcription factors without a cited paper, each regulates transcription of [this gene product]: GATA3, STAT1 [IntAct, PAZAR, DoRothEA confidence A]
hsa-miR-218 targets the mRNA of [this gene product] [miRTarBase; PMID 25652124]
hsa-miR-326 targets the mRNA of [this gene product] [miRTarBase; PMID 31961997]
hsa-miR-423-5p targets the mRNA of [this gene product] [miRTarBase; PMID 24486742]
hsa-miR-504-5p targets the mRNA of [this gene product] [miRTarBase; PMID 25015107]
Binding partners, no direction known: [this gene product] [HINT, HPRD; PMID 11286998, 32404934, 8521850, 9355742]; UBQLN1 [HPRD, HuRI, IntAct, SPIKE; PMID 16189514, 32296183, 16713569]; UBQLN4 [HPRD, SPIKE; PMID 16713569]

Intercellular roles and location: extracellular, intracellular, ligand, secreted

Target: TFF1
Identifier: P04155
Protein name: Trefoil factor 1